BioModels MODEL3632127506: Jablonsky2008_kinetic_model_of_dimeric_PSII (part 14 of 15)

Publication: PMID 18845578

This is a kinetic model of the dimeric photosystem II (PSII).
The model has partially based on the earlier model used for simulation of the flash-induced period-four damped oscillation of oxygen evolution and chlorophyll fluorescence (Jablonsky J and Lazar D (2008) Biophys J, 94: 2725-2736 pubmedID: 18178650 ). For short description of reactions and initial concentrations, see the notes in the model file. For explanation of the value of the rate constants, see: Lazar D (2003) J. theor. Biol. 220:469-503 pubmedID: 12623282 ; Jablonsky J and Lazar D, 2008 Biophys J, 94: 2725-2736 pubmedID: 18178650 and Jablonsky, Susila and Lazar, 2008, DOI: 10.1093/bioinformatics/btn530 pubmedID: 18845578 ).
In this model the hypothetic cooperation in the water splitting is considered as the cross-backward-oxidation of the P680 (in the PSII which is already in the S2-state) by [YZoxS1] (in the PSII in which the S1-S2 transition is not finished). The cooperation (between compartment1 = 1st PSII and compartment2 = 2nd PSII) is the best explanation of the second turnover of PSII induced by short flashes which is available now. We concluded that the double turnover of the PSII induced by short flashes is caused either by the cooperation in the water splitting or our knowledge of the main pathway of the electron transport through the PSII is incomplete and besides D1-Y161, other cofactor which enables oxidation of the special chlorophyll pair (P680), e.g., L-Y34, must be considered.
The oxygen signal in the model is defined as a maximum of the sum of concentrations of the model forms in the iS3Yp-state (handled in MATLAB). This version of model cannot be used for simulation of the chlorophyll fluorescence because for simplicity the reactions behind the loss of excited state are not considered.
The meaning of the particular letters in the model is as follows: P – P680 (special chlorophyll pair), H – pheophytin, A – QA (the first quinone electron acceptor), B – QB (the second quinone electron acceptor), PQ – oxidized plastoquinone molecules in the PQ pool, PQH – reduced and protonated PQ molecules in the PQ pool, Y/Yp – reduced/oxidized state of tyrosine 161-D1, YD/YDox – reduced/oxidized state of tyrosine 160-D2, Sn (n = 0, 1, 2, 3) – the S-states of oxygen evolving complex (OEC), iSn (n = 0, 1, 2, 3) – the intermediate S-states of OEC.
All reactions describing electron transport through PSII entered into the model are assumed to be first order reactions with respect to one reactant and are defined as mass action reactions. Cooperation between photosystem II within dimer in the water splitting is described by the second order kinetics. This approach shows that the second order kinetics used for description of oxidation of the tyrosine D1-Y161 in the multi-units PSII model can be in this case justified.
two compartments => two photosystems II connected by cooperation in the water splitting
initial conditions:
S1=100%,
YDox=89%
PHABm = 0.25
PHAB = 0.75
list of reactions (compartments 1 and 2):
R1-R144 ... excitation
R145- R180... charge separation_open
R181- R216... charge separation_closed
R217-R324 ... charge stabilisation
R325-R360 ... recombination PpHm (P680+pheophytin-)
R361-R396... recombination PpAm (P680+QA-)
R397-R399 ... recombination S2Am (S2-state of OEC and QA-)
R400-R471 ... electron transfer from QA to QB
R472-R543 ... electron transfer from QA to QB-
R544-R687 ... exchange of double reduced QB by free plastoquinone molecule from the PQ pool
R688 ... Ox/red PQ and PQH
R689-R700 ... reduction of Pp by Yz in S0
R701-R712 ... reduction of Pp by Yz in S1
R713-R724 ... reduction of Pp by Yz in S2
R725-R736 ... reduction of Pp by Yz in S3
R737-R784 ... formation of the intermediated S-states iS0,1,2, 3
R785-R832 ... electron donation from OEC to YZox during the S0->S1, S1->S2, S2->S3, S3->S0 transitions (Kok cycle)
R833-R850 ... YD oxidation by S3/S2 state of OEC; YDox reduction by S0 state of OEC
R1701-R1750 ... cooperation between 1st and 2nd PSII

1517. R667_1_2: S1YPeHmAmBmm_1_2 [compartment_1_2] + PQ_1_2 [compartment_1_2] <=> S1YPeHmAmB_1_2 [compartment_1_2] + PQH_1_2 [compartment_1_2]
   rate = k1_1517 * S1YPeHmAmBmm_1_2 * PQ_1_2 - k2_1517 * S1YPeHmAmB_1_2 * PQH_1_2
   with k1_1517 = 250, k2_1517 = 2.5
1518. R668_1_2: S1YpPeHmAmBmm_1_2 [compartment_1_2] + PQ_1_2 [compartment_1_2] <=> S1YpPeHmAmB_1_2 [compartment_1_2] + PQH_1_2 [compartment_1_2]
   rate = k1_1518 * S1YpPeHmAmBmm_1_2 * PQ_1_2 - k2_1518 * S1YpPeHmAmB_1_2 * PQH_1_2
   with k1_1518 = 250, k2_1518 = 2.5
1519. R669_1_2: iS1YpPeHmAmBmm_1_2 [compartment_1_2] + PQ_1_2 [compartment_1_2] <=> iS1YpPeHmAmB_1_2 [compartment_1_2] + PQH_1_2 [compartment_1_2]
   rate = k1_1519 * iS1YpPeHmAmBmm_1_2 * PQ_1_2 - k2_1519 * iS1YpPeHmAmB_1_2 * PQH_1_2
   with k1_1519 = 250, k2_1519 = 2.5
1520. R670_1_2: S2YPeHmAmBmm_1_2 [compartment_1_2] + PQ_1_2 [compartment_1_2] <=> S2YPeHmAmB_1_2 [compartment_1_2] + PQH_1_2 [compartment_1_2]
   rate = k1_1520 * S2YPeHmAmBmm_1_2 * PQ_1_2 - k2_1520 * S2YPeHmAmB_1_2 * PQH_1_2
   with k1_1520 = 250, k2_1520 = 2.5
1521. R671_1_2: S2YpPeHmAmBmm_1_2 [compartment_1_2] + PQ_1_2 [compartment_1_2] <=> S2YpPeHmAmB_1_2 [compartment_1_2] + PQH_1_2 [compartment_1_2]
   rate = k1_1521 * S2YpPeHmAmBmm_1_2 * PQ_1_2 - k2_1521 * S2YpPeHmAmB_1_2 * PQH_1_2
   with k1_1521 = 250, k2_1521 = 2.5
1522. R672_1_2: iS2YpPeHmAmBmm_1_2 [compartment_1_2] + PQ_1_2 [compartment_1_2] <=> iS2YpPeHmAmB_1_2 [compartment_1_2] + PQH_1_2 [compartment_1_2]
   rate = k1_1522 * iS2YpPeHmAmBmm_1_2 * PQ_1_2 - k2_1522 * iS2YpPeHmAmB_1_2 * PQH_1_2
   with k1_1522 = 250, k2_1522 = 2.5
1523. R673_1_2: S3YPeHmAmBmm_1_2 [compartment_1_2] + PQ_1_2 [compartment_1_2] <=> S3YPeHmAmB_1_2 [compartment_1_2] + PQH_1_2 [compartment_1_2]
   rate = k1_1523 * S3YPeHmAmBmm_1_2 * PQ_1_2 - k2_1523 * S3YPeHmAmB_1_2 * PQH_1_2
   with k1_1523 = 250, k2_1523 = 2.5
1524. R674_1_2: S3YpPeHmAmBmm_1_2 [compartment_1_2] + PQ_1_2 [compartment_1_2] <=> S3YpPeHmAmB_1_2 [compartment_1_2] + PQH_1_2 [compartment_1_2]
   rate = k1_1524 * S3YpPeHmAmBmm_1_2 * PQ_1_2 - k2_1524 * S3YpPeHmAmB_1_2 * PQH_1_2
   with k1_1524 = 250, k2_1524 = 2.5
1525. R675_1_2: iS3YpPeHmAmBmm_1_2 [compartment_1_2] + PQ_1_2 [compartment_1_2] <=> iS3YpPeHmAmB_1_2 [compartment_1_2] + PQH_1_2 [compartment_1_2]
   rate = k1_1525 * iS3YpPeHmAmBmm_1_2 * PQ_1_2 - k2_1525 * iS3YpPeHmAmB_1_2 * PQH_1_2
   with k1_1525 = 250, k2_1525 = 2.5
1526. R676_1_2: S0YPeHmABmm_1_2 [compartment_1_2] + PQ_1_2 [compartment_1_2] <=> S0YPeHmAB_1_2 [compartment_1_2] + PQH_1_2 [compartment_1_2]
   rate = k1_1526 * S0YPeHmABmm_1_2 * PQ_1_2 - k2_1526 * S0YPeHmAB_1_2 * PQH_1_2
   with k1_1526 = 250, k2_1526 = 2.5
1527. R677_1_2: S0YpPeHmABmm_1_2 [compartment_1_2] + PQ_1_2 [compartment_1_2] <=> S0YpPeHmAB_1_2 [compartment_1_2] + PQH_1_2 [compartment_1_2]
   rate = k1_1527 * S0YpPeHmABmm_1_2 * PQ_1_2 - k2_1527 * S0YpPeHmAB_1_2 * PQH_1_2
   with k1_1527 = 250, k2_1527 = 2.5
1528. R678_1_2: iS0YpPeHmABmm_1_2 [compartment_1_2] + PQ_1_2 [compartment_1_2] <=> iS0YpPeHmAB_1_2 [compartment_1_2] + PQH_1_2 [compartment_1_2]
   rate = k1_1528 * iS0YpPeHmABmm_1_2 * PQ_1_2 - k2_1528 * iS0YpPeHmAB_1_2 * PQH_1_2
   with k1_1528 = 250, k2_1528 = 2.5
1529. R679_1_2: S1YPeHmABmm_1_2 [compartment_1_2] + PQ_1_2 [compartment_1_2] <=> S1YPeHmAB_1_2 [compartment_1_2] + PQH_1_2 [compartment_1_2]
   rate = k1_1529 * S1YPeHmABmm_1_2 * PQ_1_2 - k2_1529 * S1YPeHmAB_1_2 * PQH_1_2
   with k1_1529 = 250, k2_1529 = 2.5
1530. R680_1_2: S1YpPeHmABmm_1_2 [compartment_1_2] + PQ_1_2 [compartment_1_2] <=> S1YpPeHmAB_1_2 [compartment_1_2] + PQH_1_2 [compartment_1_2]
   rate = k1_1530 * S1YpPeHmABmm_1_2 * PQ_1_2 - k2_1530 * S1YpPeHmAB_1_2 * PQH_1_2
   with k1_1530 = 250, k2_1530 = 2.5
1531. R681_1_2: iS1YpPeHmABmm_1_2 [compartment_1_2] + PQ_1_2 [compartment_1_2] <=> iS1YpPeHmAB_1_2 [compartment_1_2] + PQH_1_2 [compartment_1_2]
   rate = k1_1531 * iS1YpPeHmABmm_1_2 * PQ_1_2 - k2_1531 * iS1YpPeHmAB_1_2 * PQH_1_2
   with k1_1531 = 250, k2_1531 = 2.5
1532. R682_1_2: S2YPeHmABmm_1_2 [compartment_1_2] + PQ_1_2 [compartment_1_2] <=> S2YPeHmAB_1_2 [compartment_1_2] + PQH_1_2 [compartment_1_2]
   rate = k1_1532 * S2YPeHmABmm_1_2 * PQ_1_2 - k2_1532 * S2YPeHmAB_1_2 * PQH_1_2
   with k1_1532 = 250, k2_1532 = 2.5
1533. R683_1_2: S2YpPeHmABmm_1_2 [compartment_1_2] + PQ_1_2 [compartment_1_2] <=> S2YpPeHmAB_1_2 [compartment_1_2] + PQH_1_2 [compartment_1_2]
   rate = k1_1533 * S2YpPeHmABmm_1_2 * PQ_1_2 - k2_1533 * S2YpPeHmAB_1_2 * PQH_1_2
   with k1_1533 = 250, k2_1533 = 2.5
1534. R684_1_2: iS2YpPeHmABmm_1_2 [compartment_1_2] + PQ_1_2 [compartment_1_2] <=> iS2YpPeHmAB_1_2 [compartment_1_2] + PQH_1_2 [compartment_1_2]
   rate = k1_1534 * iS2YpPeHmABmm_1_2 * PQ_1_2 - k2_1534 * iS2YpPeHmAB_1_2 * PQH_1_2
   with k1_1534 = 250, k2_1534 = 2.5
1535. R685_1_2: S3YPeHmABmm_1_2 [compartment_1_2] + PQ_1_2 [compartment_1_2] <=> S3YPeHmAB_1_2 [compartment_1_2] + PQH_1_2 [compartment_1_2]
   rate = k1_1535 * S3YPeHmABmm_1_2 * PQ_1_2 - k2_1535 * S3YPeHmAB_1_2 * PQH_1_2
   with k1_1535 = 250, k2_1535 = 2.5
1536. R686_1_2: S3YpPeHmABmm_1_2 [compartment_1_2] + PQ_1_2 [compartment_1_2] <=> S3YpPeHmAB_1_2 [compartment_1_2] + PQH_1_2 [compartment_1_2]
   rate = k1_1536 * S3YpPeHmABmm_1_2 * PQ_1_2 - k2_1536 * S3YpPeHmAB_1_2 * PQH_1_2
   with k1_1536 = 250, k2_1536 = 2.5
1537. R687_1_2: iS3YpPeHmABmm_1_2 [compartment_1_2] + PQ_1_2 [compartment_1_2] <=> iS3YpPeHmAB_1_2 [compartment_1_2] + PQH_1_2 [compartment_1_2]
   rate = k1_1537 * iS3YpPeHmABmm_1_2 * PQ_1_2 - k2_1537 * iS3YpPeHmAB_1_2 * PQH_1_2
   with k1_1537 = 250, k2_1537 = 2.5
1538. R688_1_2: PQH_1_2 [compartment_1_2] <=> PQ_1_2 [compartment_1_2]
   rate = k1_1538 * PQH_1_2 - k2_1538 * PQ_1_2
   with k1_1538 = 10, k2_1538 = 10
1539. R689_1_2: S0YPpHAB_1_2 [compartment_1_2] <=> S0YpPHAB_1_2 [compartment_1_2]
   rate = k1_1539 * S0YPpHAB_1_2 - k2_1539 * S0YpPHAB_1_2
   with k1_1539 = 5e+07, k2_1539 = 1.7e+06
1540. R690_1_2: S0YPpHmAB_1_2 [compartment_1_2] <=> S0YpPHmAB_1_2 [compartment_1_2]
   rate = k1_1540 * S0YPpHmAB_1_2 - k2_1540 * S0YpPHmAB_1_2
   with k1_1540 = 5e+07, k2_1540 = 1.7e+06
1541. R691_1_2: S0YPpHAmB_1_2 [compartment_1_2] <=> S0YpPHAmB_1_2 [compartment_1_2]
   rate = k1_1541 * S0YPpHAmB_1_2 - k2_1541 * S0YpPHAmB_1_2
   with k1_1541 = 5e+07, k2_1541 = 1.7e+06
1542. R692_1_2: S0YPpHmAmB_1_2 [compartment_1_2] <=> S0YpPHmAmB_1_2 [compartment_1_2]
   rate = k1_1542 * S0YPpHmAmB_1_2 - k2_1542 * S0YpPHmAmB_1_2
   with k1_1542 = 5e+07, k2_1542 = 1.7e+06
1543. R693_1_2: S0YPpHABm_1_2 [compartment_1_2] <=> S0YpPHABm_1_2 [compartment_1_2]
   rate = k1_1543 * S0YPpHABm_1_2 - k2_1543 * S0YpPHABm_1_2
   with k1_1543 = 5e+07, k2_1543 = 1.7e+06
1544. R694_1_2: S0YPpHmABm_1_2 [compartment_1_2] <=> S0YpPHmABm_1_2 [compartment_1_2]
   rate = k1_1544 * S0YPpHmABm_1_2 - k2_1544 * S0YpPHmABm_1_2
   with k1_1544 = 5e+07, k2_1544 = 1.7e+06
1545. R695_1_2: S0YPpHAmBm_1_2 [compartment_1_2] <=> S0YpPHAmBm_1_2 [compartment_1_2]
   rate = k1_1545 * S0YPpHAmBm_1_2 - k2_1545 * S0YpPHAmBm_1_2
   with k1_1545 = 5e+07, k2_1545 = 1.7e+06
1546. R696_1_2: S0YPpHmAmBm_1_2 [compartment_1_2] <=> S0YpPHmAmBm_1_2 [compartment_1_2]
   rate = k1_1546 * S0YPpHmAmBm_1_2 - k2_1546 * S0YpPHmAmBm_1_2
   with k1_1546 = 5e+07, k2_1546 = 1.7e+06
1547. R697_1_2: S0YPpHABmm_1_2 [compartment_1_2] <=> S0YpPHABmm_1_2 [compartment_1_2]
   rate = k1_1547 * S0YPpHABmm_1_2 - k2_1547 * S0YpPHABmm_1_2
   with k1_1547 = 5e+07, k2_1547 = 1.7e+06
1548. R698_1_2: S0YPpHmABmm_1_2 [compartment_1_2] <=> S0YpPHmABmm_1_2 [compartment_1_2]
   rate = k1_1548 * S0YPpHmABmm_1_2 - k2_1548 * S0YpPHmABmm_1_2
   with k1_1548 = 5e+07, k2_1548 = 1.7e+06
1549. R699_1_2: S0YPpHAmBmm_1_2 [compartment_1_2] <=> S0YpPHAmBmm_1_2 [compartment_1_2]
   rate = k1_1549 * S0YPpHAmBmm_1_2 - k2_1549 * S0YpPHAmBmm_1_2
   with k1_1549 = 5e+07, k2_1549 = 1.7e+06
1550. R700_1_2: S0YPpHmAmBmm_1_2 [compartment_1_2] <=> S0YpPHmAmBmm_1_2 [compartment_1_2]
   rate = k1_1550 * S0YPpHmAmBmm_1_2 - k2_1550 * S0YpPHmAmBmm_1_2
   with k1_1550 = 5e+07, k2_1550 = 1.7e+06
1551. R701_1_2: S1YPpHAB_1_2 [compartment_1_2] <=> S1YpPHAB_1_2 [compartment_1_2]
   rate = k1_1551 * S1YPpHAB_1_2 - k2_1551 * S1YpPHAB_1_2
   with k1_1551 = 5e+07, k2_1551 = 1.7e+06
1552. R702_1_2: S1YPpHmAB_1_2 [compartment_1_2] <=> S1YpPHmAB_1_2 [compartment_1_2]
   rate = k1_1552 * S1YPpHmAB_1_2 - k2_1552 * S1YpPHmAB_1_2
   with k1_1552 = 5e+07, k2_1552 = 1.7e+06
1553. R703_1_2: S1YPpHAmB_1_2 [compartment_1_2] <=> S1YpPHAmB_1_2 [compartment_1_2]
   rate = k1_1553 * S1YPpHAmB_1_2 - k2_1553 * S1YpPHAmB_1_2
   with k1_1553 = 5e+07, k2_1553 = 1.7e+06
1554. R704_1_2: S1YPpHmAmB_1_2 [compartment_1_2] <=> S1YpPHmAmB_1_2 [compartment_1_2]
   rate = k1_1554 * S1YPpHmAmB_1_2 - k2_1554 * S1YpPHmAmB_1_2
   with k1_1554 = 5e+07, k2_1554 = 1.7e+06
1555. R705_1_2: S1YPpHABm_1_2 [compartment_1_2] <=> S1YpPHABm_1_2 [compartment_1_2]
   rate = k1_1555 * S1YPpHABm_1_2 - k2_1555 * S1YpPHABm_1_2
   with k1_1555 = 5e+07, k2_1555 = 1.7e+06
1556. R706_1_2: S1YPpHmABm_1_2 [compartment_1_2] <=> S1YpPHmABm_1_2 [compartment_1_2]
   rate = k1_1556 * S1YPpHmABm_1_2 - k2_1556 * S1YpPHmABm_1_2
   with k1_1556 = 5e+07, k2_1556 = 1.7e+06
1557. R707_1_2: S1YPpHAmBm_1_2 [compartment_1_2] <=> S1YpPHAmBm_1_2 [compartment_1_2]
   rate = k1_1557 * S1YPpHAmBm_1_2 - k2_1557 * S1YpPHAmBm_1_2
   with k1_1557 = 5e+07, k2_1557 = 1.7e+06
1558. R708_1_2: S1YPpHmAmBm_1_2 [compartment_1_2] <=> S1YpPHmAmBm_1_2 [compartment_1_2]
   rate = k1_1558 * S1YPpHmAmBm_1_2 - k2_1558 * S1YpPHmAmBm_1_2
   with k1_1558 = 5e+07, k2_1558 = 1.7e+06
1559. R709_1_2: S1YPpHABmm_1_2 [compartment_1_2] <=> S1YpPHABmm_1_2 [compartment_1_2]
   rate = k1_1559 * S1YPpHABmm_1_2 - k2_1559 * S1YpPHABmm_1_2
   with k1_1559 = 5e+07, k2_1559 = 1.7e+06
1560. R710_1_2: S1YPpHmABmm_1_2 [compartment_1_2] <=> S1YpPHmABmm_1_2 [compartment_1_2]
   rate = k1_1560 * S1YPpHmABmm_1_2 - k2_1560 * S1YpPHmABmm_1_2
   with k1_1560 = 5e+07, k2_1560 = 1.7e+06
1561. R711_1_2: S1YPpHAmBmm_1_2 [compartment_1_2] <=> S1YpPHAmBmm_1_2 [compartment_1_2]
   rate = k1_1561 * S1YPpHAmBmm_1_2 - k2_1561 * S1YpPHAmBmm_1_2
   with k1_1561 = 5e+07, k2_1561 = 1.7e+06
1562. R712_1_2: S1YPpHmAmBmm_1_2 [compartment_1_2] <=> S1YpPHmAmBmm_1_2 [compartment_1_2]
   rate = k1_1562 * S1YPpHmAmBmm_1_2 - k2_1562 * S1YpPHmAmBmm_1_2
   with k1_1562 = 5e+07, k2_1562 = 1.7e+06
1563. R713_1_2: S2YPpHAB_1_2 [compartment_1_2] <=> S2YpPHAB_1_2 [compartment_1_2]
   rate = k1_1563 * S2YPpHAB_1_2 - k2_1563 * S2YpPHAB_1_2
   with k1_1563 = 1.18e+07, k2_1563 = 3.95e+06
1564. R714_1_2: S2YPpHmAB_1_2 [compartment_1_2] <=> S2YpPHmAB_1_2 [compartment_1_2]
   rate = k1_1564 * S2YPpHmAB_1_2 - k2_1564 * S2YpPHmAB_1_2
   with k1_1564 = 1.18e+07, k2_1564 = 3.95e+06
1565. R715_1_2: S2YPpHAmB_1_2 [compartment_1_2] <=> S2YpPHAmB_1_2 [compartment_1_2]
   rate = k1_1565 * S2YPpHAmB_1_2 - k2_1565 * S2YpPHAmB_1_2
   with k1_1565 = 1.18e+07, k2_1565 = 3.95e+06
1566. R716_1_2: S2YPpHmAmB_1_2 [compartment_1_2] <=> S2YpPHmAmB_1_2 [compartment_1_2]
   rate = k1_1566 * S2YPpHmAmB_1_2 - k2_1566 * S2YpPHmAmB_1_2
   with k1_1566 = 1.18e+07, k2_1566 = 3.95e+06
1567. R717_1_2: S2YPpHABm_1_2 [compartment_1_2] <=> S2YpPHABm_1_2 [compartment_1_2]
   rate = k1_1567 * S2YPpHABm_1_2 - k2_1567 * S2YpPHABm_1_2
   with k1_1567 = 1.18e+07, k2_1567 = 3.95e+06
1568. R718_1_2: S2YPpHmABm_1_2 [compartment_1_2] <=> S2YpPHmABm_1_2 [compartment_1_2]
   rate = k1_1568 * S2YPpHmABm_1_2 - k2_1568 * S2YpPHmABm_1_2
   with k1_1568 = 1.18e+07, k2_1568 = 3.95e+06
1569. R719_1_2: S2YPpHAmBm_1_2 [compartment_1_2] <=> S2YpPHAmBm_1_2 [compartment_1_2]
   rate = k1_1569 * S2YPpHAmBm_1_2 - k2_1569 * S2YpPHAmBm_1_2
   with k1_1569 = 1.18e+07, k2_1569 = 3.95e+06
1570. R720_1_2: S2YPpHmAmBm_1_2 [compartment_1_2] <=> S2YpPHmAmBm_1_2 [compartment_1_2]
   rate = k1_1570 * S2YPpHmAmBm_1_2 - k2_1570 * S2YpPHmAmBm_1_2
   with k1_1570 = 1.18e+07, k2_1570 = 3.95e+06
1571. R721_1_2: S2YPpHABmm_1_2 [compartment_1_2] <=> S2YpPHABmm_1_2 [compartment_1_2]
   rate = k1_1571 * S2YPpHABmm_1_2 - k2_1571 * S2YpPHABmm_1_2
   with k1_1571 = 1.18e+07, k2_1571 = 3.95e+06
1572. R722_1_2: S2YPpHmABmm_1_2 [compartment_1_2] <=> S2YpPHmABmm_1_2 [compartment_1_2]
   rate = k1_1572 * S2YPpHmABmm_1_2 - k2_1572 * S2YpPHmABmm_1_2
   with k1_1572 = 1.18e+07, k2_1572 = 3.95e+06
1573. R723_1_2: S2YPpHAmBmm_1_2 [compartment_1_2] <=> S2YpPHAmBmm_1_2 [compartment_1_2]
   rate = k1_1573 * S2YPpHAmBmm_1_2 - k2_1573 * S2YpPHAmBmm_1_2
   with k1_1573 = 1.18e+07, k2_1573 = 3.95e+06
1574. R724_1_2: S2YPpHmAmBmm_1_2 [compartment_1_2] <=> S2YpPHmAmBmm_1_2 [compartment_1_2]
   rate = k1_1574 * S2YPpHmAmBmm_1_2 - k2_1574 * S2YpPHmAmBmm_1_2
   with k1_1574 = 1.18e+07, k2_1574 = 3.95e+06
1575. R725_1_2: S3YPpHAB_1_2 [compartment_1_2] <=> S3YpPHAB_1_2 [compartment_1_2]
   rate = k1_1575 * S3YPpHAB_1_2 - k2_1575 * S3YpPHAB_1_2
   with k1_1575 = 1.18e+07, k2_1575 = 3.95e+06
1576. R726_1_2: S3YPpHmAB_1_2 [compartment_1_2] <=> S3YpPHmAB_1_2 [compartment_1_2]
   rate = k1_1576 * S3YPpHmAB_1_2 - k2_1576 * S3YpPHmAB_1_2
   with k1_1576 = 1.18e+07, k2_1576 = 3.95e+06
1577. R727_1_2: S3YPpHAmB_1_2 [compartment_1_2] <=> S3YpPHAmB_1_2 [compartment_1_2]
   rate = k1_1577 * S3YPpHAmB_1_2 - k2_1577 * S3YpPHAmB_1_2
   with k1_1577 = 1.18e+07, k2_1577 = 3.95e+06
1578. R728_1_2: S3YPpHmAmB_1_2 [compartment_1_2] <=> S3YpPHmAmB_1_2 [compartment_1_2]
   rate = k1_1578 * S3YPpHmAmB_1_2 - k2_1578 * S3YpPHmAmB_1_2
   with k1_1578 = 1.18e+07, k2_1578 = 3.95e+06
1579. R729_1_2: S3YPpHABm_1_2 [compartment_1_2] <=> S3YpPHABm_1_2 [compartment_1_2]
   rate = k1_1579 * S3YPpHABm_1_2 - k2_1579 * S3YpPHABm_1_2
   with k1_1579 = 1.18e+07, k2_1579 = 3.95e+06
1580. R730_1_2: S3YPpHmABm_1_2 [compartment_1_2] <=> S3YpPHmABm_1_2 [compartment_1_2]
   rate = k1_1580 * S3YPpHmABm_1_2 - k2_1580 * S3YpPHmABm_1_2
   with k1_1580 = 1.18e+07, k2_1580 = 3.95e+06
1581. R731_1_2: S3YPpHAmBm_1_2 [compartment_1_2] <=> S3YpPHAmBm_1_2 [compartment_1_2]
   rate = k1_1581 * S3YPpHAmBm_1_2 - k2_1581 * S3YpPHAmBm_1_2
   with k1_1581 = 1.18e+07, k2_1581 = 3.95e+06
1582. R732_1_2: S3YPpHmAmBm_1_2 [compartment_1_2] <=> S3YpPHmAmBm_1_2 [compartment_1_2]
   rate = k1_1582 * S3YPpHmAmBm_1_2 - k2_1582 * S3YpPHmAmBm_1_2
   with k1_1582 = 1.18e+07, k2_1582 = 3.95e+06
1583. R733_1_2: S3YPpHABmm_1_2 [compartment_1_2] <=> S3YpPHABmm_1_2 [compartment_1_2]
   rate = k1_1583 * S3YPpHABmm_1_2 - k2_1583 * S3YpPHABmm_1_2
   with k1_1583 = 1.18e+07, k2_1583 = 3.95e+06
1584. R734_1_2: S3YPpHmABmm_1_2 [compartment_1_2] <=> S3YpPHmABmm_1_2 [compartment_1_2]
   rate = k1_1584 * S3YPpHmABmm_1_2 - k2_1584 * S3YpPHmABmm_1_2
   with k1_1584 = 1.18e+07, k2_1584 = 3.95e+06
1585. R735_1_2: S3YPpHAmBmm_1_2 [compartment_1_2] <=> S3YpPHAmBmm_1_2 [compartment_1_2]
   rate = k1_1585 * S3YPpHAmBmm_1_2 - k2_1585 * S3YpPHAmBmm_1_2
   with k1_1585 = 1.18e+07, k2_1585 = 3.95e+06
1586. R736_1_2: S3YPpHmAmBmm_1_2 [compartment_1_2] <=> S3YpPHmAmBmm_1_2 [compartment_1_2]
   rate = k1_1586 * S3YPpHmAmBmm_1_2 - k2_1586 * S3YpPHmAmBmm_1_2
   with k1_1586 = 1.18e+07, k2_1586 = 3.95e+06
1587. R737_1_2: S0YpPHAB_1_2 [compartment_1_2] <=> iS0YpPHAB_1_2 [compartment_1_2]
   rate = k1_1587 * S0YpPHAB_1_2 - k2_1587 * iS0YpPHAB_1_2
   with k1_1587 = 1.5e+06, k2_1587 = 0
1588. R738_1_2: S0YpPHmAB_1_2 [compartment_1_2] <=> iS0YpPHmAB_1_2 [compartment_1_2]
   rate = k1_1588 * S0YpPHmAB_1_2 - k2_1588 * iS0YpPHmAB_1_2
   with k1_1588 = 1.5e+06, k2_1588 = 0
1589. R739_1_2: S0YpPHAmB_1_2 [compartment_1_2] <=> iS0YpPHAmB_1_2 [compartment_1_2]
   rate = k1_1589 * S0YpPHAmB_1_2 - k2_1589 * iS0YpPHAmB_1_2
   with k1_1589 = 1.5e+06, k2_1589 = 0
1590. R740_1_2: S0YpPHmAmB_1_2 [compartment_1_2] <=> iS0YpPHmAmB_1_2 [compartment_1_2]
   rate = k1_1590 * S0YpPHmAmB_1_2 - k2_1590 * iS0YpPHmAmB_1_2
   with k1_1590 = 1.5e+06, k2_1590 = 0
1591. R741_1_2: S0YpPHABm_1_2 [compartment_1_2] <=> iS0YpPHABm_1_2 [compartment_1_2]
   rate = k1_1591 * S0YpPHABm_1_2 - k2_1591 * iS0YpPHABm_1_2
   with k1_1591 = 1.5e+06, k2_1591 = 0
1592. R742_1_2: S0YpPHmABm_1_2 [compartment_1_2] <=> iS0YpPHmABm_1_2 [compartment_1_2]
   rate = k1_1592 * S0YpPHmABm_1_2 - k2_1592 * iS0YpPHmABm_1_2
   with k1_1592 = 1.5e+06, k2_1592 = 0
1593. R743_1_2: S0YpPHAmBm_1_2 [compartment_1_2] <=> iS0YpPHAmBm_1_2 [compartment_1_2]
   rate = k1_1593 * S0YpPHAmBm_1_2 - k2_1593 * iS0YpPHAmBm_1_2
   with k1_1593 = 1.5e+06, k2_1593 = 0
1594. R744_1_2: S0YpPHmAmBm_1_2 [compartment_1_2] <=> iS0YpPHmAmBm_1_2 [compartment_1_2]
   rate = k1_1594 * S0YpPHmAmBm_1_2 - k2_1594 * iS0YpPHmAmBm_1_2
   with k1_1594 = 1.5e+06, k2_1594 = 0
1595. R745_1_2: S0YpPHABmm_1_2 [compartment_1_2] <=> iS0YpPHABmm_1_2 [compartment_1_2]
   rate = k1_1595 * S0YpPHABmm_1_2 - k2_1595 * iS0YpPHABmm_1_2
   with k1_1595 = 1.5e+06, k2_1595 = 0
1596. R746_1_2: S0YpPHmABmm_1_2 [compartment_1_2] <=> iS0YpPHmABmm_1_2 [compartment_1_2]
   rate = k1_1596 * S0YpPHmABmm_1_2 - k2_1596 * iS0YpPHmABmm_1_2
   with k1_1596 = 1.5e+06, k2_1596 = 0
1597. R747_1_2: S0YpPHAmBmm_1_2 [compartment_1_2] <=> iS0YpPHAmBmm_1_2 [compartment_1_2]
   rate = k1_1597 * S0YpPHAmBmm_1_2 - k2_1597 * iS0YpPHAmBmm_1_2
   with k1_1597 = 1.5e+06, k2_1597 = 0
1598. R748_1_2: S0YpPHmAmBmm_1_2 [compartment_1_2] <=> iS0YpPHmAmBmm_1_2 [compartment_1_2]
   rate = k1_1598 * S0YpPHmAmBmm_1_2 - k2_1598 * iS0YpPHmAmBmm_1_2
   with k1_1598 = 1.5e+06, k2_1598 = 0
1599. R749_1_2: S1YpPHAB_1_2 [compartment_1_2] <=> iS1YpPHAB_1_2 [compartment_1_2]
   rate = k1_1599 * S1YpPHAB_1_2 - k2_1599 * iS1YpPHAB_1_2
   with k1_1599 = 1.5e+06, k2_1599 = 0
1600. R750_1_2: S1YpPHmAB_1_2 [compartment_1_2] <=> iS1YpPHmAB_1_2 [compartment_1_2]
   rate = k1_1600 * S1YpPHmAB_1_2 - k2_1600 * iS1YpPHmAB_1_2
   with k1_1600 = 1.5e+06, k2_1600 = 0
1601. R751_1_2: S1YpPHAmB_1_2 [compartment_1_2] <=> iS1YpPHAmB_1_2 [compartment_1_2]
   rate = k1_1601 * S1YpPHAmB_1_2 - k2_1601 * iS1YpPHAmB_1_2
   with k1_1601 = 1.5e+06, k2_1601 = 0
1602. R752_1_2: S1YpPHmAmB_1_2 [compartment_1_2] <=> iS1YpPHmAmB_1_2 [compartment_1_2]
   rate = k1_1602 * S1YpPHmAmB_1_2 - k2_1602 * iS1YpPHmAmB_1_2
   with k1_1602 = 1.5e+06, k2_1602 = 0
1603. R753_1_2: S1YpPHABm_1_2 [compartment_1_2] <=> iS1YpPHABm_1_2 [compartment_1_2]
   rate = k1_1603 * S1YpPHABm_1_2 - k2_1603 * iS1YpPHABm_1_2
   with k1_1603 = 1.5e+06, k2_1603 = 0
1604. R754_1_2: S1YpPHmABm_1_2 [compartment_1_2] <=> iS1YpPHmABm_1_2 [compartment_1_2]
   rate = k1_1604 * S1YpPHmABm_1_2 - k2_1604 * iS1YpPHmABm_1_2
   with k1_1604 = 1.5e+06, k2_1604 = 0
1605. R755_1_2: S1YpPHAmBm_1_2 [compartment_1_2] <=> iS1YpPHAmBm_1_2 [compartment_1_2]
   rate = k1_1605 * S1YpPHAmBm_1_2 - k2_1605 * iS1YpPHAmBm_1_2
   with k1_1605 = 1.5e+06, k2_1605 = 0
1606. R756_1_2: S1YpPHmAmBm_1_2 [compartment_1_2] <=> iS1YpPHmAmBm_1_2 [compartment_1_2]
   rate = k1_1606 * S1YpPHmAmBm_1_2 - k2_1606 * iS1YpPHmAmBm_1_2
   with k1_1606 = 1.5e+06, k2_1606 = 0
1607. R757_1_2: S1YpPHABmm_1_2 [compartment_1_2] <=> iS1YpPHABmm_1_2 [compartment_1_2]
   rate = k1_1607 * S1YpPHABmm_1_2 - k2_1607 * iS1YpPHABmm_1_2
   with k1_1607 = 1.5e+06, k2_1607 = 0
1608. R758_1_2: S1YpPHmABmm_1_2 [compartment_1_2] <=> iS1YpPHmABmm_1_2 [compartment_1_2]
   rate = k1_1608 * S1YpPHmABmm_1_2 - k2_1608 * iS1YpPHmABmm_1_2
   with k1_1608 = 1.5e+06, k2_1608 = 0
1609. R759_1_2: S1YpPHAmBmm_1_2 [compartment_1_2] <=> iS1YpPHAmBmm_1_2 [compartment_1_2]
   rate = k1_1609 * S1YpPHAmBmm_1_2 - k2_1609 * iS1YpPHAmBmm_1_2
   with k1_1609 = 1.5e+06, k2_1609 = 0
1610. R760_1_2: S1YpPHmAmBmm_1_2 [compartment_1_2] <=> iS1YpPHmAmBmm_1_2 [compartment_1_2]
   rate = k1_1610 * S1YpPHmAmBmm_1_2 - k2_1610 * iS1YpPHmAmBmm_1_2
   with k1_1610 = 1.5e+06, k2_1610 = 0
1611. R761_1_2: S2YpPHAB_1_2 [compartment_1_2] <=> iS2YpPHAB_1_2 [compartment_1_2]
   rate = k1_1611 * S2YpPHAB_1_2 - k2_1611 * iS2YpPHAB_1_2
   with k1_1611 = 1.5e+06, k2_1611 = 0
1612. R762_1_2: S2YpPHmAB_1_2 [compartment_1_2] <=> iS2YpPHmAB_1_2 [compartment_1_2]
   rate = k1_1612 * S2YpPHmAB_1_2 - k2_1612 * iS2YpPHmAB_1_2
   with k1_1612 = 1.5e+06, k2_1612 = 0
1613. R763_1_2: S2YpPHAmB_1_2 [compartment_1_2] <=> iS2YpPHAmB_1_2 [compartment_1_2]
   rate = k1_1613 * S2YpPHAmB_1_2 - k2_1613 * iS2YpPHAmB_1_2
   with k1_1613 = 1.5e+06, k2_1613 = 0
1614. R764_1_2: S2YpPHmAmB_1_2 [compartment_1_2] <=> iS2YpPHmAmB_1_2 [compartment_1_2]
   rate = k1_1614 * S2YpPHmAmB_1_2 - k2_1614 * iS2YpPHmAmB_1_2
   with k1_1614 = 1.5e+06, k2_1614 = 0
1615. R765_1_2: S2YpPHABm_1_2 [compartment_1_2] <=> iS2YpPHABm_1_2 [compartment_1_2]
   rate = k1_1615 * S2YpPHABm_1_2 - k2_1615 * iS2YpPHABm_1_2
   with k1_1615 = 1.5e+06, k2_1615 = 0
1616. R766_1_2: S2YpPHmABm_1_2 [compartment_1_2] <=> iS2YpPHmABm_1_2 [compartment_1_2]
   rate = k1_1616 * S2YpPHmABm_1_2 - k2_1616 * iS2YpPHmABm_1_2
   with k1_1616 = 1.5e+06, k2_1616 = 0
1617. R767_1_2: S2YpPHAmBm_1_2 [compartment_1_2] <=> iS2YpPHAmBm_1_2 [compartment_1_2]
   rate = k1_1617 * S2YpPHAmBm_1_2 - k2_1617 * iS2YpPHAmBm_1_2
   with k1_1617 = 1.5e+06, k2_1617 = 0
1618. R768_1_2: S2YpPHmAmBm_1_2 [compartment_1_2] <=> iS2YpPHmAmBm_1_2 [compartment_1_2]
   rate = k1_1618 * S2YpPHmAmBm_1_2 - k2_1618 * iS2YpPHmAmBm_1_2
   with k1_1618 = 1.5e+06, k2_1618 = 0
1619. R769_1_2: S2YpPHABmm_1_2 [compartment_1_2] <=> iS2YpPHABmm_1_2 [compartment_1_2]
   rate = k1_1619 * S2YpPHABmm_1_2 - k2_1619 * iS2YpPHABmm_1_2
   with k1_1619 = 1.5e+06, k2_1619 = 0
1620. R770_1_2: S2YpPHmABmm_1_2 [compartment_1_2] <=> iS2YpPHmABmm_1_2 [compartment_1_2]
   rate = k1_1620 * S2YpPHmABmm_1_2 - k2_1620 * iS2YpPHmABmm_1_2
   with k1_1620 = 1.5e+06, k2_1620 = 0
1621. R771_1_2: S2YpPHAmBmm_1_2 [compartment_1_2] <=> iS2YpPHAmBmm_1_2 [compartment_1_2]
   rate = k1_1621 * S2YpPHAmBmm_1_2 - k2_1621 * iS2YpPHAmBmm_1_2
   with k1_1621 = 1.5e+06, k2_1621 = 0
1622. R772_1_2: S2YpPHmAmBmm_1_2 [compartment_1_2] <=> iS2YpPHmAmBmm_1_2 [compartment_1_2]
   rate = k1_1622 * S2YpPHmAmBmm_1_2 - k2_1622 * iS2YpPHmAmBmm_1_2
   with k1_1622 = 1.5e+06, k2_1622 = 0
1623. R773_1_2: S3YpPHAB_1_2 [compartment_1_2] <=> iS3YpPHAB_1_2 [compartment_1_2]
   rate = k1_1623 * S3YpPHAB_1_2 - k2_1623 * iS3YpPHAB_1_2
   with k1_1623 = 1.5e+06, k2_1623 = 0
1624. R774_1_2: S3YpPHmAB_1_2 [compartment_1_2] <=> iS3YpPHmAB_1_2 [compartment_1_2]
   rate = k1_1624 * S3YpPHmAB_1_2 - k2_1624 * iS3YpPHmAB_1_2
   with k1_1624 = 1.5e+06, k2_1624 = 0
1625. R775_1_2: S3YpPHAmB_1_2 [compartment_1_2] <=> iS3YpPHAmB_1_2 [compartment_1_2]
   rate = k1_1625 * S3YpPHAmB_1_2 - k2_1625 * iS3YpPHAmB_1_2
   with k1_1625 = 1.5e+06, k2_1625 = 0
1626. R776_1_2: S3YpPHmAmB_1_2 [compartment_1_2] <=> iS3YpPHmAmB_1_2 [compartment_1_2]
   rate = k1_1626 * S3YpPHmAmB_1_2 - k2_1626 * iS3YpPHmAmB_1_2
   with k1_1626 = 1.5e+06, k2_1626 = 0
1627. R777_1_2: S3YpPHABm_1_2 [compartment_1_2] <=> iS3YpPHABm_1_2 [compartment_1_2]
   rate = k1_1627 * S3YpPHABm_1_2 - k2_1627 * iS3YpPHABm_1_2
   with k1_1627 = 1.5e+06, k2_1627 = 0
1628. R778_1_2: S3YpPHmABm_1_2 [compartment_1_2] <=> iS3YpPHmABm_1_2 [compartment_1_2]
   rate = k1_1628 * S3YpPHmABm_1_2 - k2_1628 * iS3YpPHmABm_1_2
   with k1_1628 = 1.5e+06, k2_1628 = 0
1629. R779_1_2: S3YpPHAmBm_1_2 [compartment_1_2] <=> iS3YpPHAmBm_1_2 [compartment_1_2]
   rate = k1_1629 * S3YpPHAmBm_1_2 - k2_1629 * iS3YpPHAmBm_1_2
   with k1_1629 = 1.5e+06, k2_1629 = 0
1630. R780_1_2: S3YpPHmAmBm_1_2 [compartment_1_2] <=> iS3YpPHmAmBm_1_2 [compartment_1_2]
   rate = k1_1630 * S3YpPHmAmBm_1_2 - k2_1630 * iS3YpPHmAmBm_1_2
   with k1_1630 = 1.5e+06, k2_1630 = 0
1631. R781_1_2: S3YpPHABmm_1_2 [compartment_1_2] <=> iS3YpPHABmm_1_2 [compartment_1_2]
   rate = k1_1631 * S3YpPHABmm_1_2 - k2_1631 * iS3YpPHABmm_1_2
   with k1_1631 = 1.5e+06, k2_1631 = 0
1632. R782_1_2: S3YpPHmABmm_1_2 [compartment_1_2] <=> iS3YpPHmABmm_1_2 [compartment_1_2]
   rate = k1_1632 * S3YpPHmABmm_1_2 - k2_1632 * iS3YpPHmABmm_1_2
   with k1_1632 = 1.5e+06, k2_1632 = 0
1633. R783_1_2: S3YpPHAmBmm_1_2 [compartment_1_2] <=> iS3YpPHAmBmm_1_2 [compartment_1_2]
   rate = k1_1633 * S3YpPHAmBmm_1_2 - k2_1633 * iS3YpPHAmBmm_1_2
   with k1_1633 = 1.5e+06, k2_1633 = 0
1634. R784_1_2: S3YpPHmAmBmm_1_2 [compartment_1_2] <=> iS3YpPHmAmBmm_1_2 [compartment_1_2]
   rate = k1_1634 * S3YpPHmAmBmm_1_2 - k2_1634 * iS3YpPHmAmBmm_1_2
   with k1_1634 = 1.5e+06, k2_1634 = 0
1635. R785_1_2: iS0YpPHAB_1_2 [compartment_1_2] <=> S1YPHAB_1_2 [compartment_1_2]
   rate = k1_1635 * iS0YpPHAB_1_2 - k2_1635 * S1YPHAB_1_2
   with k1_1635 = 20000, k2_1635 = 0
1636. R786_1_2: iS0YpPHmAB_1_2 [compartment_1_2] <=> S1YPHmAB_1_2 [compartment_1_2]
   rate = k1_1636 * iS0YpPHmAB_1_2 - k2_1636 * S1YPHmAB_1_2
   with k1_1636 = 20000, k2_1636 = 0
1637. R787_1_2: iS0YpPHAmB_1_2 [compartment_1_2] <=> S1YPHAmB_1_2 [compartment_1_2]
   rate = k1_1637 * iS0YpPHAmB_1_2 - k2_1637 * S1YPHAmB_1_2
   with k1_1637 = 20000, k2_1637 = 0
1638. R788_1_2: iS0YpPHmAmB_1_2 [compartment_1_2] <=> S1YPHmAmB_1_2 [compartment_1_2]
   rate = k1_1638 * iS0YpPHmAmB_1_2 - k2_1638 * S1YPHmAmB_1_2
   with k1_1638 = 20000, k2_1638 = 0
1639. R789_1_2: iS0YpPHABm_1_2 [compartment_1_2] <=> S1YPHABm_1_2 [compartment_1_2]
   rate = k1_1639 * iS0YpPHABm_1_2 - k2_1639 * S1YPHABm_1_2
   with k1_1639 = 20000, k2_1639 = 0
1640. R790_1_2: iS0YpPHmABm_1_2 [compartment_1_2] <=> S1YPHmABm_1_2 [compartment_1_2]
   rate = k1_1640 * iS0YpPHmABm_1_2 - k2_1640 * S1YPHmABm_1_2
   with k1_1640 = 20000, k2_1640 = 0
1641. R791_1_2: iS0YpPHAmBm_1_2 [compartment_1_2] <=> S1YPHAmBm_1_2 [compartment_1_2]
   rate = k1_1641 * iS0YpPHAmBm_1_2 - k2_1641 * S1YPHAmBm_1_2
   with k1_1641 = 20000, k2_1641 = 0
1642. R792_1_2: iS0YpPHmAmBm_1_2 [compartment_1_2] <=> S1YPHmAmBm_1_2 [compartment_1_2]
   rate = k1_1642 * iS0YpPHmAmBm_1_2 - k2_1642 * S1YPHmAmBm_1_2
   with k1_1642 = 20000, k2_1642 = 0
1643. R793_1_2: iS0YpPHABmm_1_2 [compartment_1_2] <=> S1YPHABmm_1_2 [compartment_1_2]
   rate = k1_1643 * iS0YpPHABmm_1_2 - k2_1643 * S1YPHABmm_1_2
   with k1_1643 = 20000, k2_1643 = 0
1644. R794_1_2: iS0YpPHmABmm_1_2 [compartment_1_2] <=> S1YPHmABmm_1_2 [compartment_1_2]
   rate = k1_1644 * iS0YpPHmABmm_1_2 - k2_1644 * S1YPHmABmm_1_2
   with k1_1644 = 20000, k2_1644 = 0
1645. R795_1_2: iS0YpPHAmBmm_1_2 [compartment_1_2] <=> S1YPHAmBmm_1_2 [compartment_1_2]
   rate = k1_1645 * iS0YpPHAmBmm_1_2 - k2_1645 * S1YPHAmBmm_1_2
   with k1_1645 = 20000, k2_1645 = 0
1646. R796_1_2: iS0YpPHmAmBmm_1_2 [compartment_1_2] <=> S1YPHmAmBmm_1_2 [compartment_1_2]
   rate = k1_1646 * iS0YpPHmAmBmm_1_2 - k2_1646 * S1YPHmAmBmm_1_2
   with k1_1646 = 20000, k2_1646 = 0